Text mining of the figure suggests these Mus musculus genes: Bid, Pacs2, Bad

Caption: Under non-stressed conditions, apoptotic PACS-2 is phosphorylated on Ser437 and held inactive in the cytosol through binding to 14-3-3 isoforms. Loss of Akt signalling or apoptotic activation of PP2A leads to dephosphorylation of PACS-2 and release from 14-3-3. ‘Activated’ PACS-2 binds and facilitates translocation of full-length Bid to mitochondria, inducing cytochrome c release. This pathway parallels the previously described 14-3-3-regulated translocation of the pro-apoptotic protein Bad [,].
Paper: At the crossroads of homoeostasis and disease: roles of the PACS proteins in membrane traffic and apoptosis. Robert T. Youker, et al. Biochem J. ;421(1):1-15. PMC4303049, Figure 7
Pathway figure: At the crossroads of homoeostasis and disease: roles of the PACS proteins in membrane traffic and apoptosis
